A biosynthetic gene cluster
Organism: Myxococcus xanthus (NCBI taxon 34)
Biosynthetic class: NRPS, Type I (thioesterases mchC (Type I); release by macrolactonization); PKS, Iterative type I
Locus: KX622597.1
Annotation: completeness complete, quality questionable.

Genes, in cluster order
- APZ78789.1 (423 aa, - strand): glycosyl hydrolase
- APZ78790.1 (313 aa, + strand): multidrug ABC transporter ATP-binding protein. predicted role: transport
- APZ78791.1 (1200 aa, + strand): membrane protein
- APZ78792.1 (178 aa, - strand): uncharacterized protein
- mchA (APZ78793.1; 2159 aa, + strand): polyketide synthase. predicted role: biosynthetic; domain order PKS_KS(Hybrid-KS) - PKS_AT - PKS_DH - PKS_ER - PKS_KR - PKS_PP
- mchB (APZ78794.1; 3048 aa, + strand): nonribosomal peptide synthetase. predicted role: biosynthetic; domain order Condensation_LCL - AMP-binding - nMT - PCP - Condensation_LCL - AMP-binding - PCP - Epimerization - TIGR01720
- mchC (APZ78795.1; 4465 aa, + strand): nonribosomal peptide synthetase. predicted role: biosynthetic; domain order NRPS-COM_Nterm - Condensation_DCL - AMP-binding - PCP - Condensation_LCL - AMP-binding - PCP - Condensation_LCL - AMP-binding - PCP - Condensation_LCL - AMP-binding - PCP - Thioesterase
- mchD (APZ78796.1; 154 aa, + strand): membrane protein
- APZ78797.1 (513 aa, - strand): ATP-dependent RNA helicase RhlE. predicted role: other
- APZ78798.1 (702 aa, - strand): elongation factor G. predicted role: biosynthetic, additional
- APZ78799.1 (396 aa, - strand): cyclic nucleotide-binding protein
- APZ78800.1 (158 aa, - strand): peptidyl-prolyl cis-trans isomerase
- APZ78801.1 (398 aa, + strand): metallophosphatase

Assembly line
Module 1 on mchA (PKS modular): ketosynthase - acyltransferase - dehydratase - enoylreductase - ketoreductase - ACP. iterative
Module 2 on mchB (NRPS type1): condensation (LCL) - adenylation selecting threonine [Sequence-based prediction] - methyltransferase
Module 3 on mchB (NRPS type1): condensation (LCL) - adenylation selecting alanine [Sequence-based prediction] - epimerase
Module 4 on mchC (NRPS type1): condensation (DCL) - adenylation selecting leucine [Sequence-based prediction]
Module 5 on mchC (NRPS type1): condensation (LCL) - adenylation selecting proline [Sequence-based prediction]
Module 6 on mchC (NRPS type1): condensation (LCL) - adenylation selecting alanine [Sequence-based prediction]
Module 7 on mchC (NRPS type1): condensation (LCL) - adenylation selecting glutamine [Sequence-based prediction]

References: PMID 28128551

This cluster makes myxochromide A (MIBiG BGC0001427).

Compounds
- myxochromide A: C45H63N7O9, 845.4687 Da; SMILES CN([C@H]1[C@@H](C)OC(=O)CC[C@H](NC(=O)[C@H](NC(=O)[C@H]2CCCN2C(=O)[C@H](CC(C)C)NC(=O)[C@@H](NC1=O)C)C)C(=O)N)C(=O)/C=C/C=C/C=C/C=C/C=C/C=C/C=C/C=C/C; structure evidence: Mass spectrometry